halazone
Homo sapiens, Comparative Toxicogenomics Database, MeSH C053526

Halazone results in decreased activity of protein:
- CA2 (PMID 16858005)

Interactions in context:
- halazone inhibits the reaction [GSTP1 protein results in increased metabolism of 1-chloro-2,4-dinitrobenzene-glutathione conjugate] (PMID 23769903)
